Candidate Homo sapiens genes, from OCR of the figure and alias matching: C2, PCM1, MT3, C3, C5

Caption: Proposed biosynthetic pathway of pepticinnamin E.
Paper: Targeted Rediscovery and Biosynthesis of the Farnesyl-Transferase Inhibitor Pepticinnamin E. Kevin C. Santa Maria, et al. Chembiochem. ;20(11):1387-1393. PMC6750724, F5
Pathway figure: Proposed biosynthetic pathway of pepticinnamin E
